MNXR145926: Pyruvate:[dihydrolipoyllysine-residue acetyltransferase]-lipoyllysine 2-oxidoreductase (decarboxylating, acceptor-acetylating)

Reaction: (R)-lipoamide (MNXM1024) + H(+) (MNXM1) + pyruvate (MNXM23) = CO2 (MNXM13) + (R)-S(6)-acetyldihydrolipoamide (MNXM730605)
Mass and charge balanced.
EC numbers: 1.2.4.1 (pyruvate dehydrogenase (acetyl-transferring))

The same reaction in each source database:
- BiGG r0383 (Pyruvate:[dihydrolipoyllysine-residue acetyltransferase]-lipoyllysine 2-oxidoreductase (decarboxylating, acceptor-acetylating)): CO2 CO2 + S-Acetyldihydrolipoamide = H+ + Lipoamide C8H15NOS2 + Pyruvate
- ModelSEED rxn01242 (pyruvate:[dihydrolipoyllysine-residue acetyltransferase]-lipoyllysine 2-oxidoreductase (decarboxylating, acceptor-acetylating); Pyruvate dehydrogenase E1 component subunit alpha; R01699; acceptor-acetylating); acetyltransferase]-lipoyllysine 2-oxidoreductase (decarboxylating,; pyruvate dehydrogenase E1 component, alpha subunit; pyruvate dehydrogenase E1 component, beta subunit; pyruvate:[dihydrolipoyllysine-residue): Pyruvate + H+ + Lipoamide = CO2 + S-Acetyldihydrolipoamide
- ModelSEED rxn28120 (PYRUVATEDECARB-RXN.c; Pyruvate dehydrogenase E1 component subunit alpha; acceptor-acetylating); acetyltransferase]-lipoyllysine 2-oxidoreductase (decarboxylating,; pyruvate dehydrogenase E1 component, alpha subunit; pyruvate dehydrogenase E1 component, beta subunit; pyruvate:[dihydrolipoyllysine-residue; pyruvate:[dihydrolipoyllysine-residue acetyltransferase]-lipoyllysine 2-oxidoreductase (decarboxylating, acceptor-acetylating)): Pyruvate + H+ + Lipoamide = CO2 + S-Acetyldihydrolipoamide
- ModelSEED rxn30179 (Pyruvate dehydrogenase E1 component subunit alpha, mitochondrial; PDA1; Pyruvate dehydrogenase E1 component subunit alpha; acceptor-acetylating); acetyltransferase]-lipoyllysine 2-oxidoreductase (decarboxylating,; pyruvate dehydrogenase E1 component, alpha subunit; pyruvate dehydrogenase E1 component, beta subunit; pyruvate:[dihydrolipoyllysine-residue; pyruvate:[dihydrolipoyllysine-residue acetyltransferase]-lipoyllysine 2-oxidoreductase (decarboxylating, acceptor-acetylating)): Pyruvate + H+ + Lipoamide = CO2 + S-Acetyldihydrolipoamide
- ModelSEED rxn38276 (PYRUVATEDECARB-RXN.e; Pyruvate dehydrogenase E1 component subunit alpha; acceptor-acetylating); acetyltransferase]-lipoyllysine 2-oxidoreductase (decarboxylating,; pyruvate dehydrogenase E1 component, alpha subunit; pyruvate dehydrogenase E1 component, beta subunit; pyruvate:[dihydrolipoyllysine-residue; pyruvate:[dihydrolipoyllysine-residue acetyltransferase]-lipoyllysine 2-oxidoreductase (decarboxylating, acceptor-acetylating)): Pyruvate + H+ + Lipoamide = CO2 + S-Acetyldihydrolipoamide
- VMH PDHa: h + Pyruvate + lipoamide => Carbon dioxide + S-Acetyldihydrolipoamide
- VMH r0383: h + Pyruvate + lipoamide => Carbon dioxide + S-Acetyldihydrolipoamide
